RBL1 (RB transcriptional corepressor like 1)
Homo sapiens, PhosphoSitePlus regulatory sites

Protein type: Transcription, coactivator/corepressor; Tumor suppressor
UniProt: P28749

Modified sites with a known effect (8):
- T369 phosphorylation: KRSFAPStPLTGRRY | function: molecular association, regulation | process: cell growth, altered | protein binding: E2F4 (disrupted) | PMID 11884610; 12006580
- S615 phosphorylation: HLPLMPMsPLMHPRV | process: cell cycle regulation | PMID 34661528
- S640 phosphorylation: RRDMQPLsPISVHER | process: cell growth, altered | PMID 11884610
- S650 phosphorylation: SVHERYSsPTAGSAK | function: molecular association, regulation | protein binding: E2F4 (disrupted) | PMID 12006580
- S964 phosphorylation: MMDAPPLsPFPHIKQ | domain Rb_C | function: molecular association, regulation | process: cell growth, altered | protein binding: E2F4 (disrupted) | PMID 11884610; 12006580
- S975 phosphorylation: HIKQQPGsPRRISQQ | domain Rb_C | process: cell growth, altered | PMID 11884610
- T997 phosphorylation: HKNGSGLtPRSALLY | domain Rb_C | function: molecular association, regulation | protein binding: E2F1 (disrupted) | PMID 28439018
- S1009 phosphorylation: LLYKFNGsPSKSLKD | domain Rb_C | function: molecular association, regulation | protein binding: E2F1 (disrupted) | PMID 28439018
